One subsystem of iAT_PLT_636, a genome-scale metabolic model of Homo sapiens: 21 reactions and 45 genes.

1. Phosphoglucomutase, EC 5.4.2.2, 5.4.2.8, 5.4.2.5
   D-Glucose 1-phosphate ⇌ D-Glucose 6-phosphate  (cytosol)
   Genes: PGM2 or PGM1
   KEGG R08639; MetaNetX MNXR102548

2. Glucose-6-phosphate isomerase, EC 5.3.1.9
   D-Glucose 6-phosphate ⇌ D-Fructose 6-phosphate  (cytosol)
   Genes: GPI
   MetaNetX MNXR102535

3. Phosphofructokinase, EC 2.7.1.11
   ATP + D-Fructose 6-phosphate → ADP + D-Fructose 1,6-bisphosphate + H+  (cytosol)
   Genes: (PFKP and PFKL) or (PFKP and PFKM) or (PFKL and PFKM) or PFKL or PFKM or PFKP
   Rhea 16111, 16109; MetaNetX MNXR102507

4. Fructose-bisphosphatase, EC 3.1.3.11
   D-Fructose 1,6-bisphosphate + H2O → D-Fructose 6-phosphate + Phosphate  (cytosol)
   Genes: FBP1 or FBP2
   Rhea 11067, 11065; MetaNetX MNXR99465

5. Fructose-bisphosphate aldolase, EC 4.1.2.13
   D-Fructose 1,6-bisphosphate ⇌ Dihydroxyacetone phosphate + Glyceraldehyde 3-phosphate  (cytosol)
   Genes: ALDOA or ALDOC
   Rhea 14729, 14732; KEGG R01068; MetaNetX MNXR99459

6. Triose-phosphate isomerase, EC 5.3.1.1
   Dihydroxyacetone phosphate ⇌ Glyceraldehyde 3-phosphate  (cytosol)
   Genes: TPI1
   Rhea 18587, 18588; KEGG R01015; MetaNetX MNXR104918

7. Glyceraldehyde-3-phosphate dehydrogenase, EC 1.2.1.12, 1.2.1.59
   Glyceraldehyde 3-phosphate + NAD+ + Phosphate ⇌ 3-Phospho-D-glyceroyl phosphate + H+ + NADH  (cytosol)
   Genes: GAPDH
   Rhea 10303, 10300; KEGG R01061; MetaNetX MNXR100040

8. Phosphoglycerate kinase, EC 2.7.2.3
   3-Phospho-D-glycerate + ATP ⇌ 3-Phospho-D-glyceroyl phosphate + ADP  (cytosol)
   Genes: PGK2 or PGK1
   Rhea 14801, 14804; KEGG R01512; MetaNetX MNXR102538

9. Diphosphoglyceromutase, EC 5.4.2.4
   3-Phospho-D-glyceroyl phosphate ⇌ 2 3 Disphospho D glycerate + H+  (cytosol)
   Genes: PGAM2 or BPGM or PGAM1
   Rhea 17767, 17766; KEGG R01662; MetaNetX MNXR107112

10. Diphosphoglycerate phosphatase
   2 3 Disphospho D glycerate + H2O → 3-Phospho-D-glycerate + Phosphate  (cytosol)
   Genes: PGAM2 or BPGM or PGAM1
   Rhea 21907, 21906; MetaNetX MNXR126095

11. Phosphoglycerate mutase, EC 5.4.2.1, 5.4.2.11, 5.4.2.12
   D-Glycerate 2-phosphate ⇌ 3-Phospho-D-glycerate  (cytosol)
   Genes: PGAM2 or BPGM or PGAM1
   Rhea 15902, 15903; KEGG R01518; MetaNetX MNXR102547

12. Pyruvate dehydrogenase, EC 1.8.1.4, 1.2.1.51, 1.2.4.1, 2.3.1.12
   CoA + NAD+ + Pyruvate → Acetyl-CoA + CO2 + NADH  (mitochondria)
   Genes: ((DLD and PDHX) and (PDHA2 and PDHB) and DLAT) or ((DLD and PDHX) and (PDHA1 and PDHB) and DLAT)
   Rhea 28043, 28045; KEGG R00209; MetaNetX MNXR102425

13. Enolase, EC 4.2.1.11
   D-Glycerate 2-phosphate ⇌ H2O + Phosphoenolpyruvate  (cytosol)
   Genes: ENO2 or ENO3 or ENO1
   Rhea 10166, 10165; KEGG R00658; MetaNetX MNXR97932

14. Pyruvate kinase, EC 2.7.1.40
   ADP + H+ + Phosphoenolpyruvate → ATP + Pyruvate  (cytosol)
   Genes: PKLR or PKM
   Rhea 18160, 18159; KEGG R00200; MetaNetX MNXR103371

15. L-lactate dehydrogenase, EC 1.1.1.27
   L-Lactate + NAD+ ⇌ H+ + NADH + Pyruvate  (cytosol)
   Genes: (LDHB and LDHA) or LDHA or LDHB or LDHC or LDHAL6B or UEVLD or LDHAL6A
   Rhea 23447, 23445; KEGG R00703; MetaNetX MNXR101040

16. Glucose-6-phosphate phosphatase, edoplasmic reticular, EC 3.1.3.9, 3.1.3.58
   D-Glucose 6-phosphate + H2O → D-Glucose + Phosphate  (endoplasmic reticulum)
   Genes: G6PC2 or G6PC3 or G6PC1
   Rhea 16691, 16689; KEGG R00303; MetaNetX MNXR99912

17. Glycerol-3-phosphate dehydrogenase (FAD), mitochondrial, EC 1.1.99.5
   FAD [mitochondria] + Glycerol 3-phosphate [cytosol] → Dihydroxyacetone phosphate [cytosol] + FADH2 [mitochondria]
   Genes: GPD2
   MetaNetX MNXR99878

18. Aldehyde dehydrogenase (acetaldehyde, NADP), EC 1.2.1.4, 1.2.1.-, 1.2.1.5
   Acetaldehyde + H2O + NADP+ → Acetate + 2 H+ + NADPH  (cytosol)
   Genes: ALDH3A2 or ALDH9A1
   Rhea 25298, 25300; KEGG R00711; MetaNetX MNXR95750

19. Acetyl-CoA synthetase, EC 6.2.1.1
   Acetate + ATP + CoA → Acetyl-CoA + AMP + Diphosphate  (cytosol)
   Genes: ACSS2
   Rhea 23179, 23178; KEGG R00235; MetaNetX MNXR95413

20. Aldehyde dehydrogenase (acetaldehyde, NAD), EC 1.2.1.3, 1.2.1.5
   Acetaldehyde + H2O + NAD+ → Acetate + 2 H+ + NADH  (cytosol)
   Genes: ALDH3A2 or ALDH1A1 or ALDH9A1
   Rhea 25294, 25297; KEGG R00710; MetaNetX MNXR95749

21. Hexokinase (D-glucose:ATP), EC 2.7.1.1, 2.7.1.2
   ATP + D-Glucose → ADP + D-Glucose 6-phosphate + H+  (cytosol)
   Genes: HK1 or HK2 or HK3
   Rhea 17827, 17828; KEGG R00299; MetaNetX MNXR100612

Genes: TPI1, PKLR, PKM, PGM2, PGM1, PGAM2, BPGM, PGAM1, PGK2, PGK1, GPI, PFKP, PFKL, PFKM, DLD, PDHX, PDHA2, PDHB, DLAT, PDHA1, ENO2, ENO3, ENO1, GAPDH, G6PC2, G6PC3, G6PC1, GPD2, FBP1, FBP2, ALDOA, ALDOC, ALDH3A2, ALDH9A1, ALDH1A1, ACSS2, HK1, HK2, HK3, LDHB, LDHA, LDHC, LDHAL6B, UEVLD, LDHAL6A

Subsystem: Glycolysis/Gluconeogenesis